trehalose degradation VI (periplasmic)

Source: MetaCyc pathway diagram

Processes:
1. H2O + α,α-trehalose => β-D-glucopyranose + α-D-glucopyranose
   catalysed by: TreA [outer membrane-bounded periplasmic space] (inhibited by casuarine [outer membrane-bounded periplasmic space]); trehalase (bound form) (inhibited by 1-ethyl-3-(3-dimethylaminopropyl)-carbodiimide, N,N,N',N'-tetramethylethylenediamine, ammonium, diethylpyrocarbonate, K+, Na+); neutral trehalase; TreF; neutral trehalase (inhibited by EGTA, Hg2+, p-hydroxymercuribenzoate, EDTA); acid trehalase
2. α-D-glucopyranose => β-D-glucopyranose
   catalysed by: aldose 1-epimerase

Identifier: PWY0-1466
